Lipopolysaccharide biosynthesis in Rhizobium meliloti (strain 1021) (Ensifer meliloti) (Sinorhizobium meliloti)

Class: Bacterial outer membrane biogenesis

Member: 2-dehydro-3-deoxyphosphooctonate aldolase, gene kdsA (R01442), UniProt Q92Q99, EC 2.5.1.55
  D-arabinose 5-phosphate + phosphoenolpyruvate + H2O = 3-deoxy-alpha-D-manno-2-octulosonate-8-phosphate + phosphate [RHEA:14053]
  Location: Cytoplasm
  Evidence for the pathway: by sequence model
Member: 3-deoxy-manno-octulosonate cytidylyltransferase, gene kdsB (R00223), UniProt Q92SX6, EC 2.7.7.38
  3-deoxy-alpha-D-manno-oct-2-ulosonate + CTP = CMP-3-deoxy-beta-D-manno-octulosonate + diphosphate [RHEA:23448]
  Location: Cytoplasm
  Function: Activates KDO (a required 8-carbon sugar) for incorporation into bacterial lipopolysaccharide in Gram-negative bacteria.
  Evidence for the pathway: by sequence model
